1-(9Z,12Z-octadecadienoyl)-2-(7Z,10Z,13Z-hexadecatrienoyl)-3-O-beta-D-galactosyl-sn-glycerol (cpd25031) in ModelSEED biochemistry

formula C43H72O10, charge 0, mass 748.0; SMILES CC/C=C\C/C=C\C/C=C\CCCCCC(=O)O[C@H](COC(=O)CCCCCCC/C=C\C/C=C\CCCCC)CO[C@@H]1O[C@H](CO)[C@H](O)[C@H](O)[C@H]1O; InChIKey DVRKGRMGQJLNPC-NIDYUPDJSA-N

Synonyms: 1-18:2-2-16:3-monogalactosyldiacylglycerol; 18:2-16:3-MGDG

MetaCyc CPD-8080

Formed in:
- 1-(9Z-octadecenoyl)-2-(7Z,10Z,13Z-hexadecatrienoyl)-3-O-beta-D-galactosyl-sn-glycerol <=> 2 H+ + 1-(9Z,12Z-octadecadienoyl)-2-(7Z,10Z,13Z-hexadecatrienoyl)-3-O-beta-D-galactosyl-sn-glycerol (rxn24773, EC 1.14.99.-)
- 1-(9Z,12Z-octadecadienoyl)-2-(7Z,10Z-hexadecadienoyl)-3-O-beta-D-galactosyl-sn-glycerol <=> 2 H+ + 1-(9Z,12Z-octadecadienoyl)-2-(7Z,10Z,13Z-hexadecatrienoyl)-3-O-beta-D-galactosyl-sn-glycerol (rxn24785, EC 1.14.99.-)
- UDP + 1-18:1-2-16:0-digalactosyldiacylglycerol => UDP-galactose + 7 H+ + 1-(9Z,12Z-octadecadienoyl)-2-(7Z,10Z,13Z-hexadecatrienoyl)-3-O-beta-D-galactosyl-sn-glycerol (rxn38964, EC 2.4.1.241)
- UDP + 1-18:2-2-16:0-digalactosyldiacylglycerol => UDP-galactose + 5 H+ + 1-(9Z,12Z-octadecadienoyl)-2-(7Z,10Z,13Z-hexadecatrienoyl)-3-O-beta-D-galactosyl-sn-glycerol (rxn38965, EC 2.4.1.241)
- UDP + 1-16:0-2-18:2-digalactosyldiacylglycerol => UDP-galactose + 5 H+ + 1-(9Z,12Z-octadecadienoyl)-2-(7Z,10Z,13Z-hexadecatrienoyl)-3-O-beta-D-galactosyl-sn-glycerol (rxn38967, EC 2.4.1.241)
- O2 + 2 H+ + 1-(9Z-octadecenoyl)-2-(7Z,10Z,13Z-hexadecatrienoyl)-3-O-beta-D-galactosyl-sn-glycerol + 2 Reduced-ferredoxins <=> 2 H2O + 1-(9Z,12Z-octadecadienoyl)-2-(7Z,10Z,13Z-hexadecatrienoyl)-3-O-beta-D-galactosyl-sn-glycerol + 2 Oxidized-ferredoxins (rxn42085, EC 1.14.19.23)
- O2 + 2 H+ + 1-(9Z,12Z-octadecadienoyl)-2-(7Z,10Z-hexadecadienoyl)-3-O-beta-D-galactosyl-sn-glycerol + 2 Reduced-ferredoxins <=> 2 H2O + 1-(9Z,12Z-octadecadienoyl)-2-(7Z,10Z,13Z-hexadecatrienoyl)-3-O-beta-D-galactosyl-sn-glycerol + 2 Oxidized-ferredoxins (rxn43475)
Consumed in:
- UDP-galactose + 1-(9Z,12Z-octadecadienoyl)-2-(7Z,10Z,13Z-hexadecatrienoyl)-3-O-beta-D-galactosyl-sn-glycerol <=> UDP + H+ + 1-(9Z,12Z-octadecadienoyl)-2-(7Z,10Z,13Z-hexadecatrienoyl)-3-O-[alpha-D-galactosyl-(1->6)-O-beta-D-galactosyl]-sn-glycerol (rxn22695, EC 2.4.1.241)
- 1-(9Z,12Z-octadecadienoyl)-2-(7Z,10Z,13Z-hexadecatrienoyl)-3-O-beta-D-galactosyl-sn-glycerol <=> 2 H+ + 1-(9Z,12Z,15Z-octadecatrienoyl)-2-(7Z,10Z,13Z-hexadecatrienoyl)-3-O-beta-D-galactosyl-sn-glycerol (rxn24775, EC 1.14.99.-)
- UDP-galactose + 3 H+ + 1-(9Z,12Z-octadecadienoyl)-2-(7Z,10Z,13Z-hexadecatrienoyl)-3-O-beta-D-galactosyl-sn-glycerol <=> UDP + 1-18:3-2-16:0-digalactosyldiacylglycerol (rxn38966, EC 2.4.1.241)
- UDP-galactose + 3 H+ + 1-(9Z,12Z-octadecadienoyl)-2-(7Z,10Z,13Z-hexadecatrienoyl)-3-O-beta-D-galactosyl-sn-glycerol <=> UDP + 1-16:0-2-18:3-digalactosyldiacylglycerol (rxn38968, EC 2.4.1.241)
- O2 + 2 H+ + 1-(9Z,12Z-octadecadienoyl)-2-(7Z,10Z,13Z-hexadecatrienoyl)-3-O-beta-D-galactosyl-sn-glycerol + 2 Reduced-ferredoxins <=> 2 H2O + 1-(9Z,12Z,15Z-octadecatrienoyl)-2-(7Z,10Z,13Z-hexadecatrienoyl)-3-O-beta-D-galactosyl-sn-glycerol + 2 Oxidized-ferredoxins (rxn46993)